MINK1 (Homo sapiens): relations recorded in PhosphoSitePlus

MINK1 controls phosphorylation of LATS1 [PMID 15688006, 18328708, 24362629, 25195862, 25751139, 25751140 and 21 more]; NR3C1 [PMID 33744286]; SMAD1 [PMID 21690388].
MINK1 has its phosphorylation controlled by CHEK1 [PMID 21851590].